MNXR150199: R08257

Reaction: glutaraldehyde (MNXM11699) + NPC (MNXM5857) + 2 Oxidized flavoprotein (MNXM729105) + 2 H2O (WATER) = irinotecan (MNXM4621) + 2 Reduced flavoprotein (MNXM728241) + 2 O2 (MNXM735438)
Not balanced or not checked.
Compounds:
- glutaraldehyde (MNXM11699; chebi:64276), C5H8O2, charge 0, SMILES O=CCCCC=O
- NPC (MNXM5857; chebi:80552), C28H30N4O6, charge 0, SMILES CCC1=C2CN3C(=O)C4=C(C=C3C2=NC2=CC=C(OC(=O)N3CCC(N)CC3)C=C21)[C@@](O)(CC)C(=O)OC4
- Oxidized flavoprotein (MNXM729105; seedM:cpd12264)
- H2O (WATER; mnx:WATER), H2O, charge 0, SMILES [H]O[H]
- irinotecan (MNXM4621; chebi:80630), C33H38N4O6, charge 0, SMILES CCC1=C2CN3C(=O)C4=C(C=C3C2=NC2=CC=C(OC(=O)N3CCC(N5CCCCC5)CC3)C=C21)[C@@](O)(CC)C(=O)OC4
- Reduced flavoprotein (MNXM728241; seedM:cpd12238)
- O2 (MNXM735438; chebi:15379), O2, charge 0, SMILES O=O
EC numbers: 1.14.14.1 (unspecific monooxygenase)

The same reaction in each source database:
- ModelSEED rxn12029 (R08257): 2 O2 + 2 Reduced flavoprotein + Irinotecan = 2 H2O + 2 Oxidized flavoprotein + NPC + Glutaral
